MicroRNAs in cancer
MicroRNAs in cancer. Yong Sun Lee, et al. Annu Rev Pathol. ;4:199-227. PMC2769253, F1

Black lines indicate the canonical pathway, with minor pathways (grey lines) also depicted

Possible Homo sapiens genes, matched automatically to the figure's text: MIR571, AN, DROSHA
